MNXR192735: [(1R)-1-hydroxy-2-(trimethylamino)ethyl]phosphonate:oxygen 1R-oxidoreductase (glycine-betaine-forming)

Reaction: [(1R)-1-Hydroxy-2-(trimethylamino)ethyl]phosphonate (MNXM1130090) + O2 (MNXM735438) = 2 H(+) (MNXM1) + glycine betaine (MNXM289) + phosphate (MNXM9)
Mass and charge balanced.
Compounds:
- [(1R)-1-Hydroxy-2-(trimethylamino)ethyl]phosphonate (MNXM1130090; keggC:C22271), C5H14NO4P, charge 0, SMILES C[N+](C)(C)C[C@@H](O)P(=O)([O-])O
- O2 (MNXM735438; chebi:15379), O2, charge 0, SMILES O=O
- H(+) (MNXM1; mnx:PROTON), H, charge 1, SMILES [H+]
- glycine betaine (MNXM289; chebi:17750), C5H11NO2, charge 0, SMILES C[N+](C)(C)CC(=O)[O-]
- phosphate (MNXM9; chebi:43474), HO4P, charge -2, SMILES [H]OP(=O)([O-])[O-]
EC numbers: 1.13.11.90 ([1-hydroxy-2-(trimethylamino)ethyl]phosphonate dioxygenase (glycine-betaine-forming))

The same reaction in each source database:
- KEGG R12614 ([(1R)-1-hydroxy-2-(trimethylamino)ethyl]phosphonate:oxygen 1R-oxidoreductase (glycine-betaine-forming)): [(1R)-1-Hydroxy-2-(trimethylamino)ethyl]phosphonate + Oxygen <=> Betaine + Orthophosphate
